MNXR178332: RXN-9270.c

Reaction: scopoletin = 2'-Hydroxyferulic acid
Not balanced or not checked.
Compounds:
- scopoletin (MNXM3357; chebi:17488), C10H8O4, charge 0, SMILES COC1=C(O)C=C2OC(=O)C=CC2=C1
- 2'-Hydroxyferulic acid (MNXM34233; chebi:81491), C9H9O3*, charge 0, SMILES [*]/C=C/C1=CC(OC)=C(O)C=C1O

The same reaction in each source database:
- ModelSEED rxn28471 (RXN-9270.c): 2'-Hydroxyferulic acid = Scopoletin
